costunolide synthase
Rhea reaction RHEA:28230

Enzyme classification: EC 1.14.14.150, costunolide synthase
Equation: germacra-1(10),4,11(13)-trien-12-oate + reduced [NADPH--hemoprotein reductase] + O2 = (+)-costunolide + oxidized [NADPH--hemoprotein reductase] + 2 H2O
Participants:
- germacra-1(10),4,11(13)-trien-12-oate: CHEBI:61301; formula C15H21O2, charge -1; SMILES C=C(C(=O)[O-])[C@H]1C/C=C(\C)CC/C=C(\C)CC1
- reduced [NADPH--hemoprotein reductase]: GENERIC:11964; reactive part FMNH2 (CHEBI:57618)
- O2 [dioxygen]: CHEBI:15379; formula O2, charge 0; SMILES O=O
- (+)-costunolide [costunolide]: CHEBI:3900; formula C15H20O2, charge 0; SMILES C=C1C(=O)O[C@@H]2/C=C(\C)CC/C=C(\C)CC[C@@H]12
- oxidized [NADPH--hemoprotein reductase]: GENERIC:11965; reactive part FMN (CHEBI:58210)
- 2 x H2O [water]: CHEBI:15377; formula H2O, charge 0; SMILES O
Reaction SMILES (left to right): C=C(C(=O)[O-])[C@H]1C/C=C(\C)CC/C=C(\C)CC1.CC1=C(C)C=C2C(=C1)NC1=C(NC(=O)NC1=O)N2C[C@H](O)[C@H](O)[C@H](O)COP(=O)([O-])[O-].O=O>>C=C1C(=O)O[C@@H]2/C=C(\C)CC/C=C(\C)CC[C@@H]12.CC1=C(C)C=C2C(=C1)/N=C1/C(=O)[N-]C(=O)N=C1N2C[C@H](O)[C@H](O)[C@H](O)COP(=O)([O-])[O-].[H]O[H].[H]O[H]
Status: approved, chemically balanced.
Gene Ontology function: GO:0102934 costunolide synthase activity
Cross-references: MetaCyc RXN-8971; KEGG R09575
Comment: Multi-step reaction: RHEA:56988 and RHEA:56992

Enzymes curated in Swiss-Prot (3 proteins, 3 organisms):
- Cichorium intybus (Chicory): CYP71BL3, Costunolide synthase (G3GBK0; experimental; PMID:21858047)
- Lactuca sativa (Garden lettuce): CYP71BL2, Costunolide synthase (F8S1I0; experimental; PMID:21515683)
- Tanacetum parthenium (Feverfew) (Matricaria parthenium): CYP71BL2, Costunolide synthase (X2JE85; experimental; PMID:24704560)

Literature: PMID:12011356, PMID:21858047, PMID:21515683
